HcaR regulon
Escherichia coli K-12 MG1655, RegulonDB 14.5

HcaR, "hydrocinnamic acid regulator," directly regulates genes involved in 3-phenylpropionate (also called hydrocinnamic acid) catabolism. Proteome analyses have shown that HcaR regulates the production of 30 proteins involved in several processes; however, it is unknown whether this regulation is direct or indirect . HcaR, which belongs to the LysR family, shows a helix-turn-helix motif in the N-terminal domain and a multimerization motif in the C-terminal domain . It is not currently known how many monomers form the multimeric complex. A putative HcaR DNA-binding site sequence of 13 bp, matching the binding motif of LysR-type regulators, has been identified . Homologous proteins 100% identical to HcaR have been found in pathogenic Escherichia coli strains, including O157:H7, and in Shigella flexneri . The hcaR gene, which is transcribed divergently from an HcaR-regulated operon, is induced during stationary phase in an RpoS-independent manner, whereas it is repressed in the presence of glucose and in the absence of oxygen through the indirect effect of ArcA.

Encoded by: hcaR
Also called: PhdR; HcaR; YfhT
Active forms: HcaR, DNA-binding transcriptional dual regulator HcaR-3-phenylpropanoate
Effectors that activate it: 3-phenylpropanoate
Regulator type: transcription factor
Targets: 7 genes (5 activated, 2 repressed, 0 both)
Site symmetry: inverted-repeat
Sequences: binding site in capitals, flanks in lower case

Regulated transcription units and genes:
- hcaR-iroK (promoter hcaRp): iroK, protein IroK; hcaR, DNA-binding transcriptional dual regulator HcaR
    repressor, site atatgtgaaaTAGTTAATTTCTAccagctgaga at 25.0 from the transcription start; strong evidence (binding of purified proteins; automated inference based on similarity to consensus sequences; gene expression analysis). PMID 15808934, 11200225, 9603882
- hcaEFCBD (promoter hcaEp): hcaE, putative 3-phenylpropionate/cinnamate dioxygenase subunit α; hcaF, putative 3-phenylpropionate/cinnamate dioxygenase subunit β; hcaC, putative 3-phenylpropionate/cinnamate dioxygenase ferredoxin subunit; hcaB, 2,3-dihydroxy-2,3-dihydrophenylpropionate dehydrogenase; hcaD, putative 3-phenylpropionate/cinnamate dioxygenase ferredoxin reductase subunit
    activator when bound to 3-phenylpropanoate, site tctcagctggTAGAAATTAACTAtttcacatat at -42.0 from the transcription start; strong evidence (binding of purified proteins; automated inference based on similarity to consensus sequences; gene expression analysis). PMID 15808934, 11200225, 9603882
